Fexofenadine
KEGG drug group DG01117

Class
  Anti-allergic agent
  DG01557  Histamine receptor antagonist
  DG01482  Histamine receptor H1 antagonist

Members
  D07958  Fexofenadine (INN)
  D00671  Fexofenadine hydrochloride (JP18/USP)  <JP/US>

Comment
  ATC code: R06AX26
